Dust
organism not stated, Comparative Toxicogenomics Database, MeSH D004391

Dust analog results in increased activity of protein:
- AHR (PMID 24898320)

Dust results in increased expression of mRNA:
- TNF (PMID 1494579)
